Organism: Vibrio fischeri ES114
Source: RegPrecise 3
Regulator type: Transcription factor
Regulation mode: repressor
Size: 8 genes in 2 operons
Method: comparative genomics reconstruction; positions are relative to the first gene's start codon

Regulated operons:
Operon COG0733
  Site: TGTACTAGTTGAGTGATACA at -25 (score 5.4)
  COG0733 (VF_0660): Predicted tryptophan transporter, SNF family
Operon trpE-trpE-trpD_a-trpD_b-trpC-trpB-trpA
  Site: CGCACTAGTTTACTAGTACA at -347 (score 6.3)
  trpE (VF_2602): Anthranilate synthase, aminase component (EC 4.1.3.27)
  trpE (VF_1033): Anthranilate synthase, aminase component (EC 4.1.3.27)
  trpD_a (VF_1032): Anthranilate synthase, amidotransferase component (EC 4.1.3.27)
  trpD_b (VF_1031): Anthranilate phosphoribosyltransferase (EC 2.4.2.18)
  trpC (VF_1029): Indole-3-glycerol phosphate synthase (EC 4.1.1.48) / Phosphoribosylanthranilate isomerase (EC 5.3.1.24)
  trpB (VF_1028): Tryptophan synthase beta chain (EC 4.2.1.20)
  trpA (VF_1027): Tryptophan synthase alpha chain (EC 4.2.1.20)

Regulon: TrpR regulon
Biological process: Tryptophan biosynthesis
Effector: Tryptophan
Regulator family: TrpR
Regulator locus tag: VF_0559
Regulog: TrpR - Vibrionales
